MNXR176693: L-serine-phosphatidylethanolamine phosphatidyltransferase

Reaction: ethanolamine (MNXM218) + 1-hexadecanoyl-2-(9Z,12Z-octadecadienoyl)-sn-glycero-3-phospho-L-serine (MNXM78611) = 1-hexadecanoyl-2-(9Z,12Z-octadecadienoyl)-sn-glycero-3-phosphoethanolamine (MNXM32503) + L-serine (MNXM737787)
Mass and charge balanced.
EC numbers: 2.7.8.29 (L-serine-phosphatidylethanolamine phosphatidyltransferase)

The same reaction in each source database:
- ModelSEED rxn23678 (L-serine-phosphatidylethanolamine phosphatidyltransferase; L-1-phosphatidylethanolamine:L-serine phosphatidyltransferase; PTDSS2 (gene name); RXN-1382.c.metaexp.CPD-8284_CPD-8333; phosphatidylserine synthase 2; serine-exchange enzyme II): L-Serine + 1-16:0-2-18:2-phosphatidylethanolamine = Aminoethanol + 1-16:0-2-18:2-phosphatidylserine
- ModelSEED rxn37197 (L-serine-phosphatidylethanolamine phosphatidyltransferase; L-1-phosphatidylethanolamine:L-serine phosphatidyltransferase; PTDSS2 (gene name); RXN-1382.e.metaexp.CPD-8284_CPD-8333; phosphatidylserine synthase 2; serine-exchange enzyme II): L-Serine + 1-16:0-2-18:2-phosphatidylethanolamine = Aminoethanol + 1-16:0-2-18:2-phosphatidylserine
